MNXR111974: R08429

Reaction: ecgonine methyl ester = 1-methylpyrrolinium
Not balanced or not checked.
Compounds:
- ecgonine methyl ester (MNXM1104153; chebi:59908), C10H18NO3, charge 1, SMILES COC(=O)[C@@H]1[C@H]2CC[C@@H](C[C@@H]1O)[NH+]2C
- 1-methylpyrrolinium (MNXM1615; chebi:27435), C5H10N, charge 1, SMILES C[N+]1=CCCC1

The same reaction in each source database:
- KEGG R08429: 1-Methylpyrrolinium <=> Ecgonine methyl ester
- ModelSEED rxn15735 (R08429): 1-Methylpyrrolinium = Methyl ecgonine
